Type: protein
Organism: Homo sapiens

Targets:
[this protein] down-regulates BAD (indirect). PMID 18402937
[this protein] up-regulates AVPR2 by binding. PMID 1560825

Regulator: AVP
Identifier: P01185
Protein name: Vasopressin-neurophysin 2-copeptin